# Camphene
KEGG compound C06076
Also called: Comphene

[Properties]
* Formula: C10H16
* Exact mass: 136.1252
* Mol weight: 136.23

[Reactions]
* Geranyl diphosphate <=> Camphene + Diphosphate (R02011, EC 4.2.3.-)

[Pathways]
* Biosynthesis of terpenoids and steroids (map01062)

[Classification]
* Lipids > PR  Prenol lipids > PR01 Isoprenoids > PR0102 C10 isoprenoids (monoterpenes) > PR010212 Bicyclic monoterpenoids
* Phytochemical compounds > Terpenoids > Monoterpenoids (C10) > Cyclic monoterpenes

[Comment]
* (+)-Camphene
* (-)-Camphene

[Cross-references]
* CAS: 79-92-5
* PubChem: 8342
* KNApSAcK: C00000818 C00003029
* NIKKAJI: J39.020H
